AscB, NRPS-like Oxidoreductase (MITE MITE0000375; uniprot A0A455R7E6, genpept BBF25314.1)

Organism: Acremonium egyptiacum
Cluster: ascochlorin (MIBiG BGC0001923)
Cofactors: Adenosine triphosphate, NADP
NRPS-like oxidoreductase with carboxylic acid reductase activity.

Reaction 1: reduction. Reduces ilicicolinic acid B in the ascochlorin/ascofuranone biosynthetic pathway.
  CC(C)=CCC/C(C)=C/CC/C(C)=C/Cc1c(O)cc(C)c(C(=O)O)c1O => CC(C)=CCCC(C)=CCCC(C)=CCc1c(O)cc(C)c(C=O)c1O (Reduction of the carboxylic acid to an aldehyde, converting ilicicolinic acid B to ilicicolin B.) [intermediate]
  reaction SMARTS: [#6]-[#6](-[#6])=[#6]-[#6]-[#6]-[#6](-[#6])=[#6]-[#6]-[#6]-[#6](-[#6])=[#6]-[#6]-[#6]1:[#6](-[#8]):[#6]:[#6](-[#6]):[#6](-[#6](=[#8])-[#8]):[#6]:1-[#8]>>[#6]-[#6](-[#6])=[#6]-[#6]-[#6]-[#6](-[#6])=[#6]-[#6]-[#6]-[#6](-[#6])=[#6]-[#6]-[#6]1:[#6](-[#8]):[#6]:[#6](-[#6]):[#6](-[#6]=[#8]):[#6]:1-[#8]
  Rhea 63080
  evidence: Heterologous expression; doi:10.1073/pnas.1819254116

References: doi:10.1073/pnas.1819254116